diphthamide biosynthesis

Organism: Homo sapiens
Source: HumanCyc (Pathway Commons 12) PWY-6482

Diphthamide is a unique posttranslationally modified histidine residue found only in translation elongation factor 2 (eef-2). The role of diphthamide is still not understood. Mutant mice defective in its biosynthesis are retarded in growth and development, and almost always die before birth (PMID 16648478, 18765564). A potential role of diphthamide may be to protect ribosomes fom ribosome-inactivating proteins (such as ricin), which are widely distributed in nature (PMID 18460012). The conversion of his to Diphthamide is a complex process. It starts by the transfer of a 3-amino-3-carboxypropyl moiety from S-adenosyl-L-methionine. Four different genes of tax-4932 have been shown to be required for this step. Three of these genes, g-11954, g-11955 and g-11956, are believed to form a cplx-8046 complex (PMID 8406038, 15485916). The fourth gene, g-11957, is similar to DnaJ-type chaperones, and is assumed to be responsible for the proper folding of one or more of the other DPH proteins (PMID 15485916). The next step, catalyzed by the g-11958-encoded monomer-15582, is the transfer of three methyl groups, donated by three molecules of S-adenosyl-L-methionine, to form a diphtine residue (PMID 1508200). The last step is the amidation of diphtine to diphthamide, catalyzed by an as-yet unidentified amidase. Diphthamide serves as the target for two important bacterial toxins - the cplx-8048 (DT) and the Pseudomonas cplx-8049. Both toxins catalyze the transfer of ADP-ribose from NAD+ to diphthamide on eEF-2, inactivating it and halting cellular protein synthesis, causing cell death (PMID 15485916). By targeting this unique modified amino acid which does not exist in bacteria, these pathogens are able to shut down the eukaryotic protein synthesis machinery without jeopardizing their own system.
Evidence (PubMed): 15485916

Steps in order:

Step 1. an L-histidine in eEF-2 + S-adenosyl-L-methionine → 2-(3-carboxy-3-aminopropyl)-L-histidine in eEF-2 + S-methyl-5'-thioadenosine + H+
S-adenosyl-L-methionine + an L-histidine in eEF-2 -> 2-(3-carboxy-3-aminopropyl)-L-histidine in eEF-2 + H+ + S-methyl-5'-thioadenosine
Location: cytosol
Where:
  S-methyl-5'-thioadenosine = 5'-S-methyl-5'-thioadenosine
Next: step 2

Step 2. 2-(3-carboxy-3-aminopropyl)-L-histidine in eEF-2 + S-adenosyl-L-methionine → 2-[3-carboxy-3-(methylammonio)propyl]-L-histidine in eEF-2 + S-adenosyl-L-homocysteine + H+
2-(3-carboxy-3-aminopropyl)-L-histidine in eEF-2 + S-adenosyl-L-methionine -> S-adenosyl-L-homocysteine + H+ + 2-[3-carboxy-3-(methylammonio)propyl]-L-histidine in eEF-2
Location: cytosol
Catalyst: Diphthine synthase (DPH5) (EC 2.1.1.98)
Next: step 3

Step 3. 2-[3-carboxy-3-(methylammonio)propyl]-L-histidine in eEF-2 + S-adenosyl-L-methionine → 2-[3-carboxy-3-(dimethylammonio)propyl]-L-histidine in eEF-2 + S-adenosyl-L-homocysteine + H+
S-adenosyl-L-methionine + 2-[3-carboxy-3-(methylammonio)propyl]-L-histidine in eEF-2 -> S-adenosyl-L-homocysteine + 2-[3-carboxy-3-(dimethylammonio)propyl]-L-histidine in eEF-2 + H+
Location: cytosol
Catalyst: Diphthine synthase (DPH5) (EC 2.1.1.98)
Where:
  2-[3-carboxy-3-(dimethylammonio)propyl]-L-histidine in eEF-2 = Peptide 2-[3-carboxy-3-(dimethylammonio)propyl]-L-histidine
Next: step 4

Step 4. 2-[3-carboxy-3-(dimethylammonio)propyl]-L-histidine in eEF-2 + S-adenosyl-L-methionine → diphthine in eEF-2 + S-adenosyl-L-homocysteine + H+
S-adenosyl-L-methionine + 2-[3-carboxy-3-(dimethylammonio)propyl]-L-histidine in eEF-2 -> S-adenosyl-L-homocysteine + diphthine in eEF-2 + H+
Location: cytosol
Catalyst: Diphthine synthase (DPH5) (EC 2.1.1.98)
Where:
  diphthine in eEF-2 = diphthine
Next: step 5

Step 5. diphthine in eEF-2 + ammonia + ATP → diphthamide in eEF-2 + ADP + phosphate
ammonia + diphthine in eEF-2 + ATP -> diphthamide in eEF-2 + ADP + phosphate
Location: cytosol
EC 6.3.1.14
Where:
  diphthamide in eEF-2 = diphthamide residue

Participating genes (1): DPH5